Organisms with evidence: Antirrhinum majus
Source: MetaCyc

Reaction steps:
1. UDP-α-D-glucose + 2',3,4,4',6'-pentahydroxychalcone => H+ + 2',3,4,4',6'-pentahydroxychalcone 4'-O-β-D-glucoside + UDP (EC 2.4.1.286)
   enzyme: 2'4'6'34-pentahydroxychalcone 4'-O-glucosyltransferase, gene not recorded
   enzyme: 2'4'6'34-pentahydroxychalcone 4'-O-glucosyltransferase [Antirrhinum majus], encoded by 4'CGT; located in cytoplasm
2. 2 2',3,4,4',6'-pentahydroxychalcone 4'-O-β-D-glucoside + oxygen => 2 aureusidin 6-O-glucoside + 2 H2O (EC 1.21.3.6)
   enzyme: 2'4'6'34-pentahydroxychalcone:oxygen oxidoreductase, gene not recorded (protein aureusidin synthase)
   enzyme: 2'4'6'34-pentahydroxychalcone:oxygen oxidoreductase [Antirrhinum majus], encoded by AmAS1; located in vacuolar lumen
3. UDP-α-D-glucose + butein => H+ + butein 4'-β-D-glucoside + UDP (EC 2.4.1.-)
   enzyme: butein 4'-glucosyltransferase, gene not recorded (protein 6'-deoxychalcone 4'-glucosyltransferase); inhibited by Zn2+, p-hydroxymercuribenzoate, Cu2+, N-ethylmaleimide (allosteric)
   enzyme: butein 4'-glucosyltransferase, gene not recorded (protein 6'-deoxychalcone 4'-glucosyltransferase); inhibited by p-hydroxymercuribenzoate, Zn2+, N-ethylmaleimide, Cu2+
4. butein 4'-β-D-glucoside + oxygen => aureusidin 6-O-glucoside + H2O (EC 1.21.3.6)
   enzyme: butein:oxygen oxidoreductase, gene not recorded (protein aureusidin synthase)
   enzyme: butein:oxygen oxidoreductase [Antirrhinum majus], encoded by AmAS1; located in vacuolar lumen
5. butein 4'-β-D-glucoside + oxygen + a reduced unknown electron carrier => sulfuretin 6-glucoside + 2 H2O + an oxidized unknown electron carrier (EC 1.21.3.6)
   enzyme: sulfuretin synthase, gene not recorded (protein aureusidin synthase)
   enzyme: sulfuretin synthase [Antirrhinum majus], encoded by AmAS1; located in vacuolar lumen
   follows step 3
6. UDP-α-D-glucose + naringenin chalcone => UDP + 2',4,4',6'-tetrahydroxychalcone 4'-O-β-D-glucoside + H+ (EC 2.4.1.286)
   enzyme: naringenin chalcone 4'-O-glucosyltransferase, gene not recorded
   enzyme: naringenin chalcone 4'-O-glucosyltransferase [Antirrhinum majus], encoded by 4'CGT; located in cytoplasm
7. 2',4,4',6'-tetrahydroxychalcone 4'-O-β-D-glucoside + oxygen => aureusidin 6-O-glucoside + H2O (EC 1.21.3.6)
   enzyme: tetrahydroxychalcone 4'-O-glucoside:oxygen oxidoreductase, gene not recorded (protein aureusidin synthase)
   enzyme: tetrahydroxychalcone 4'-O-glucoside:oxygen oxidoreductase [Antirrhinum majus], encoded by AmAS1; located in vacuolar lumen
8. 2',3,4,4',6'-pentahydroxychalcone 4'-O-β-D-glucoside + oxygen => bracteatin 6-O-glucoside + H2O (EC 1.21.3.6)
   enzyme: pentahydroxychalcone 4'-O-glucoside:oxygen oxidoreductase, gene not recorded (protein aureusidin synthase)
   enzyme: pentahydroxychalcone 4'-O-glucoside:oxygen oxidoreductase [Antirrhinum majus], encoded by AmAS1; located in vacuolar lumen
   follows step 1
9. UDP-α-D-glucose + sulfuretin => H+ + sulfuretin 6-glucoside + UDP (EC 2.4.1.-)
   enzyme: sulfuretin 4'-glucosyltransferase, gene not recorded (protein 6'-deoxychalcone 4'-glucosyltransferase); inhibited by p-hydroxymercuribenzoate, N-ethylmaleimide, Zn2+, Cu2+

Genes (2): 4'CGT, AmAS1

This is the pathway aurone biosynthesis

Identifier: PWY-1901
Pathway class: Aurone Biosynthesis
Linked pathways: butein -> 6'-deoxychalcone metabolism; 2',4,4',6'-tetrahydroxychalcone -> flavonoid biosynthesis
Expected taxonomic range: asterids
Expected taxonomic range: Asteraceae
